Relations of Homo sapiens nucleoside 5'-monophosphate in HumanCyc, through Pathway Commons
Pathway Commons derived these pairs by rule from the database's reactions. Any PMIDs belong to those reactions, and may not test the pair.

nucleoside 5'-monophosphate is used to produce ribonucleoside.